Reaction: propanoate [side 1] + Na(+) [side 1] = propanoate [side 2] + Na(+) [side 2]
Mass and charge balanced. Transport between compartments.
Compounds:
- propanoate (MNXM1094052; chebi:17272), C3H5O2, charge -1, SMILES CCC(=O)[O-]
- Na(+) (MNXM27; chebi:29101), Na, charge 1, SMILES [Na+]

The same reaction in each source database:
- BiGG: Sodium [cytosol] + Propionate (n-C3:0) [cytosol] = Sodium [extracellular] + Propionate (n-C3:0) [extracellular]
- BiGG: Sodium [cytosol] + Propionate (n-C3:0) [cytosol] = Sodium [periplasm] + Propionate (n-C3:0) [periplasm]
- Rhea: propanoate(out) + Na(+)(out) = propanoate(in) + Na(+)(in)
- ModelSEED: Propionate [outside] + Na+ [outside] = Propionate [inside] + Na+ [inside]
- VMH: Sodium [extracellular] + Propionate [extracellular] => Sodium [cytosol] + Propionate [cytosol]

Names: Propionate Transport by Smct1; Na+/Propionate symporter (periplasm); Na+/Propionate symporter; PPAt4pp

Source identifiers: BiGG PPASMCT1, BiGG PPAt4pp, Rhea 75807, ModelSEED rxn09171, VMH PPASMCT1
MetaNetX MNXR103093
